Reaction: CO2 (MNXM13) + ACP (MNXM740696) + 10-methyl-3-oxo-dodecanoyl-ACP (MNXM9655) = Malonyl-acyl-carrierprotein- (MNXM731940) + 8-methyl-decanoyl-ACP (MNXM8218)
Not balanced or not checked.

The same reaction in each source database:
- ModelSEED: Malonyl-acyl-carrierprotein- + 8-methyl-decanoyl-ACP = CO2 + ACP + 10-methyl-3-oxo-dodecanoyl-ACP

Names: 8-methyl-decanoyl-ACP:malonyl-[acyl-carrier-protein] C-acyltransferase (decarboxylating)
EC numbers: 2.3.1.0
Source identifiers: ModelSEED rxn05371
MetaNetX MNXR134868
